Organism: Geobacillus kaustophilus HTA426
Source: RegPrecise 3
Regulator type: Transcription factor
Regulation mode: activator
Size: 1 genes in 1 operons
Method: comparative genomics reconstruction; positions are relative to the first gene's start codon

Regulated operons:
Operon yisQ
  Site: TCAAGTCGGAATTTGAAAAA at -34 (score 5.4)
  yisQ (GK0701): Na+-driven multidrug efflux pump, MATE family

Regulon: YisR regulon
Biological process: Metabolite transport
Regulator family: AraC
Regulator locus tag: GK0702
Regulog: YisR - Bacillales
